Pathway figure: Proposed model of p120 action
Paper: p120 catenin induces opposing effects on tumor cell growth depending on E-cadherin expression. Edwin Soto, et al. J Cell Biol. 2008 Nov 17;183(4):737-749. PMC2582886, F8

Caption: Proposed model of p120 action. The presence of E-cadherin causes the potent inhibition of Ras and Rac1, inhibits MAPK/ERK signaling, reduces cyclin D1, and promotes increased levels of p27, thus blocking cell growth. Under these conditions, p120 promotes the stabilization of E-cadherin complexes and their ability to suppress Ras. p120 recruitment by E-cadherin also decreases mesenchymal cadherin stability and function, resulting in reduced Rac1 activation. However, upon E-cadherin loss during tumor progression, the negative regulation of Ras is relieved. Under these conditions, endogenous p120 induces transformed cell growth by activating Rac1 and inducing the Rac1-dependent, PAK-mediated phosphorylation of Raf and MEK, which result in the constitutive, anchorage-independent activation of the Ras–MAPK–ERK signaling pathway. Dotted arrows denote potential Ras-mediated signaling events leading to anchorage-independent growth.
